Compound: Helenien
KEGG compound C08597
Also called: Xantofyl palmitate

## Properties
Formula: C72H116O4
Exact mass: 1044.8874
Mol weight: 1045.69

## Comment
Same as: D01031

## Cross-references
CAS: 547-17-1
PubChem: 10790
KNApSAcK: C00003774
NIKKAJI: J2.067B
